# Fuc-alpha1->2Gal-beta1->3GlcNAc-beta1->3Gal-beta1->4Glc-beta1-1'Cer
KEGG compound C06131

## Properties
  Formula: C51H89N2O27R

## Reactions
  1,3-beta-D-Galactosyl-N-acetyl-D-glucosaminyl-1,3-beta-D-galactosyl-1,4-D-glucosylceramide + GDP-L-fucose <=> Fuc-alpha1->2Gal-beta1->3GlcNAc-beta1->3Gal-beta1->4Glc-beta1-1'Cer + GDP (R04646)
  Gal-alpha1->3(Fuc-alpha1->2)Gal-beta1->3GlcNAc-beta1->3LacCer + UDP <=> Fuc-alpha1->2Gal-beta1->3GlcNAc-beta1->3Gal-beta1->4Glc-beta1-1'Cer + UDP-alpha-D-galactose (R05107)
  Fuc-alpha1->2Gal-beta1->3GlcNAc-beta1->3Gal-beta1->4Glc-beta1-1'Cer + UDP-N-acetyl-D-galactosamine <=> Type A glycolipid + UDP (R05108)

## Pathways
  Glycosphingolipid biosynthesis - lacto and neolacto series (map00601)
  Metabolic pathways (map01100)

## Networks
  Blood group carbohydrate antigen biosynthesis (nt06035)

## Comment
  Generic compound in reaction hierarchy
  Same as: G00044

## Cross-references
  PubChem: 8388
